One subsystem of OptFlux repository model iMF721, a genome-scale metabolic model of an organism that the file does not name: 3 reactions and 4 genes.
The model file names no subsystems; reactions are grouped by the subsystem or pathway that their identifiers have in BiGG, VMH, KEGG or MetaCyc, so a group may be only a fragment of its pathway.

1. adenosine 3',5'-bisphosphate,sulfite:oxidized-thioredoxin oxidoreductase, EC 1.8.4.8
   3-phosphoadenylylsulfate + trdrd => Adenosine 3-5-bisphosphate + Sulfite + trdox  (cytosol)
   Genes: PSHAa0156

2. thiosulfate:cyanide sulfurtranserase, EC 2.8.1.1
   HCN + H2S2O3 <=> Sulfite + Thiocyanate  (cytosol)
   Genes: PSHAa2314

3. hydrogen-sulfide:NADP+ oxidoreductase, EC 1.8.2.2
   3 H2O + 3 NADP + H2S <=> 3 NADPH + 4 H+ + Sulfite  (cytosol)
   Genes: PSHAa0155 and PSHAa0154

Subsystem: Sulfur metabolism